RPP40
Type: protein
Organism: Homo sapiens
Identifier: O75818
Protein name: Ribonuclease P protein subunit p40

Targets:
RPP40 is a component of Nucleolar ribonuclease P complex (complex). PMID 30454648
RPP40 is a component of Ribonuclease MRP complex (complex). PMID 40413743